Azithromycin
organism not stated, Comparative Toxicogenomics Database, MeSH D017963

Azithromycin results in decreased expression of:
- BCL2L1 (PMID 15251115)

Effects on cell and tissue processes:
- Azithromycin results in increased apoptotic process, in Neutrophils (PMID 10882684)
- Azithromycin results in increased apoptotic process, in Lymphocytes (PMID 15251115)
- Azithromycin results in decreased leukocyte chemotaxis, in Neutrophils (PMID 15586558)
- Azithromycin results in decreased neutrophil extravasation, in Neutrophils (PMID 15586558)
